Organism: Brevundimonas diminuta (strain ATCC 11568 / DSM 7234 / NBRC 12697 / NCIMB 9393 / NCTC 8545)

Sub-pathway: O-succinyl-L-homoserine from L-homoserine
Step 1 of 1: Homoserine O-succinyltransferase, gene metXS, UniProt F4QV02, EC 2.3.1.46
  L-homoserine + succinyl-CoA = O-succinyl-L-homoserine + CoA [RHEA:22008] PMID:28581482
  Location: Cytoplasm
  Function: Transfers a succinyl group from succinyl-CoA to L-homoserine, forming succinyl-L-homoserine.
  Evidence for the pathway: by sequence model

Pathway: L-methionine biosynthesis via de novo pathway (amino-acid biosynthesis) in Brevundimonas diminuta (strain ATCC 11568 / DSM 7234 / NBRC 12697 / NCIMB 9393 / NCTC 8545).
